Pathway figure: Complement-dependent mechanisms of antibody mediated rejection
Paper: The Immunological Basis of Liver Allograft Rejection. Vincenzo Ronca, et al. Front Immunol. 2020;11:2155. PMC7492390, F3
Automatic matches of the figure's words to Homo sapiens gene names (unchecked): C5, C3, CD59, VWF

Caption: (A) Complement-dependent mechanisms of antibody mediated rejection. Binding of donor specific antibody (DSA) to MHC molecules on the liver allograft causes activation of the classical pathway of complement via binding of the C1 complex. Complement has the potential to damage the graft through three main mechanisms: (1) Opsonization. C4d and C3d covalently bind to target cells marking them for destruction and clearing by cells of the innate immune system. (2) Anaphylatoxin production. C3a and C5a act as potent chemotactic signals recruiting inflammatory cells which cause localized tissue damage. (3) Membrane attack complex (MAC). The C5b-9 MAC has the potential to damage cells by puncturing holes in the membrane, although this action is normally inhibited by endothelial expression of CD59 (protectin). Non-lytic binding of the MAC induces endothelial upregulation of pro-inflammatory, lymphocyte recruitment, and MHC molecules, thus potentiating the rejection response. (B) Complement-independent mechanisms of antibody mediated rejection. DSA binding to MHC molecules promotes the recruitment of cells of the innate immune system such as neutrophils, macrophages and NK cells via interactions with the FC receptor. These inflammatory cells are stimulated to cause graft injury via their various effector mechanisms (see text for details). DSA binding also stimulates intracellular signaling pathways.
